A lipid-related gene of Mus musculus (LIPID MAPS Proteome Database).

EC Number: 1.1.-.-
Similarity: Belongs to the short-chain dehydrogenases/reductases (SDR) family. {ECO:0000305}.
Subcellular Location: Secreted {ECO:0000305}.
GO function: oxidoreductase activity (IEA)
GO component: extracellular region (IEA)
Domains: Glucose/ribitol dehydrogenase; NAD(P)-binding domain; Short-chain dehydrogenase/reductase SDR

The entry described above is Hsd17b13, hydroxysteroid (17-beta) dehydrogenase 13 (Mus musculus).